L-2-amino-3-oxobutanoic acid (Homo sapiens): relations recorded in Recon X
The pairs below are inferred automatically from reactions and complexes. Any citations are for those, not for the pair itself.

L-2-amino-3-oxobutanoic acid is produced from acetyl-CoA(4-) [PMID 10712613]; glycine [PMID 10712613].
L-2-amino-3-oxobutanoic acid is used to produce acetyl-CoA(4-) [PMID 10712613]; ammonioacetone [PMID 12097150]; glycine [PMID 10712613].
L-2-amino-3-oxobutanoic acid reacts with coenzyme A(4-) [PMID 10712613].